NLRP3 inflammasome pathway and potential blockade sites of various pharmacological inhibitors
Pharmacological Inhibitors of the NLRP3 Inflammasome. Ayesha Zahid, et al. Front Immunol. 2019;10:2538. PMC6842943, F1

Schematic illustration of NLRP3 inflammasome pathway and potential blockade sites of various pharmacological inhibitors. The signal 1 or the priming signal is mediated by pathogenic PAMPs from bacteria or virus, or sterile DAMPs resulting in NF-κB-dependent upregulation of NLRP3 and pro-IL-1β expression. The signal 2 or activation signal mediated by numerous PAMP or DAMP stimulation, promotes the NLRP3 oligomerization, and recruitment of ASC and pro-caspase-1, leading to the activation of NLRP3 inflammasome complex. NLRP3 can be activated in response to extracellular ATP and K+ efflux through the ATP-gated P2X7 channel, in response to cathepsin B release from damaged lysosomes or in response to reactive oxygen species (ROS) released from damaged mitochondria. NLRP3 inflammasome activation results in active caspase-1, which cleaves the proforms of IL-1β and IL-18 into their mature forms. ASC, apoptosis-associated speck-like protein containing a C-terminal caspase recruitment domain; ATP, adenosine triphosphate; BHB, β-Hydroxybutyrate; CARD, caspase recruitment domain; DAMPS, danger or damage associated molecular patterns; IL, interleukin; LRR, leucine-rich repeat; MNS, methylenedioxy-β-nitrostyrene; NACHT, central nucleotide-binding and oligomerization; NF-κB, nuclear factor kappa B; Ori, oridonin; P2X7, P2X purinergic receptor 7; PAMPS, pathogen associated molecular patterns; PYD, pyrin domain; ROS, reactive oxygen species; TLR, toll-like receptor; TR, tranilast.
